# IL-21R (Cytokine Type 1 receptors)
Organism: Homo sapiens
Source: HPMR, subclass

Members (3):
IL21R, IL2RB, IL9R